A KEGG ortholog group

Pathways
* Viral replication (map03240)

Functional classification
* KEGG Orthology (KO) > Brite Hierarchies > Viral protein families > Viral proteins
* Viral proteins > dsDNA viruses > Human adenovirus

Name of this ortholog: Mastadenovirus DNA-binding protein
KEGG ortholog K25256
Symbol: DBP

References
* Holterman L et al. Novel replication-incompetent vector derived from adenovirus type 11 (Ad11) for vaccination and gene therapy: low seroprevalence and non-cross-reactivity with Ad5. J Virol 78:13207-15 (2004) doi:10.1128/JVI.78.23.13207-13215.2004
